A human signalling or metabolic network element (an asterisk marks a variant)

Definition
(NLRP1+PYCARD) -> CASP1 -> (IL1B,IL18)

Steps
(1) (NLRP1+PYCARD) activates CASP1.
(2) CASP1 activates (IL1B,IL18).

Genes
  NLRP1; NLR family pyrin domain containing 1 (GeneID 22861)
  PYCARD; PYD and CARD domain containing (GeneID 29108)
  CASP1; caspase 1 (GeneID 834)
  IL1B; interleukin 1 beta (GeneID 3553)
  IL18; interleukin 18 (GeneID 3606)

The network described above: NLRP1 inflammasome signaling pathway
KEGG network element N01567, Homo sapiens
Type: Reference

Network maps
  NLR signaling (nt06521)

Pathways
  NOD-like receptor signaling pathway (hsa04621)

References
  Sollberger G et al. Caspase-1: the inflammasome and beyond. Innate Immun 20:115-25 (2014) doi:10.1177/1753425913484374
  Rathinam VA et al. Regulation of inflammasome signaling. Nat Immunol 13:333-42 (2012) doi:10.1038/ni.2237
